Kinase: CSNK2A2 (casein kinase 2 alpha 2)
Species: Homo sapiens
Database: PhosphoSitePlus kinase-substrate dataset
Notation: residue and position, then seven residues on each side, with modifiable residues in lower case

Substrates (12):
- TP73 (tumor protein p73): T27 SSLEPDStyFDLPQS (in vivo and in vitro)
- SMC3 (structural maintenance of chromosomes 3): S1067 GDVEGsQsQDEGEGs in SMC_N (in vivo)
- SRPK1 (SRSF protein kinase 1): S555 DYLFEPHsGEEYTRD in Pkinase (in vitro); S51 QEEEILGsDDDEQED (in vitro)
- SUZ12 (SUZ12 polycomb repressive complex 2 subunit): S583 PQEMEVDsEDEKDPE in VEFS-Box (in vivo and in vitro)
- XRCC1 (X-ray repair cross complementing 1): T523 AGstDENtDsEEHQE (in vivo); T488 GAEDsGDtEDELRRV (in vivo); S485 QDNGAEDsGDtEDEL (in vivo); S518 GEDPyAGstDENtDs (in vivo); T519 EDPyAGstDENtDsE (in vivo)
- TYMS (thymidylate synthetase): S124 FLDsLGFsTREEGDL in Thymidylat_synt (in vitro)
- CSNK2B (casein kinase 2 beta): S3 _____MsssEEVsWI (in vitro); S2 ______MsssEEVsW (in vitro)
- CTNNB1 (catenin beta 1): T112 EGMQIPstQFdAAHP (in vitro); T102 RAAMFPEtLDEGMQI (in vitro); S29 VsHWQQQsyLDsGIH (in vitro)
- HSF1 (heat shock transcription factor 1): T142 DsVTKLLtDVQLMKG (in vivo and in vitro)
- NKX3-1 (NK3 homeobox 1): T93 EAEtLAEtEPERHLG (in vivo and in vitro); T89 AAPEEAEtLAEtEPE (in vivo and in vitro)
- CDC37 (cell division cycle 37, HSP90 cochaperone): S13 VWDHIEVsDDEDETH in CDC37_N (in vivo)
- CCNH (cyclin H): T315 KHEEEEWtDDDLVEs (in vitro)
